1 reaction in ModelSEED biochemistry, ordered through shared intermediates.

1. geranyl-diphosphate diphosphate-lyase [cyclizing, (+)-car-3-ene-forming] (rxn16810): Geranyldiphosphate => PPi + (+)-3-Carene. EC 4.2.3.107

Name of this MetaCyc pathway: 3-carene biosynthesis
Classes: Monoterpenoid Biosynthesis; Terpenoid Biosynthesis; Secondary Metabolite Biosynthesis
Contained in: oleoresin monoterpene volatiles biosynthesis; superpathway of oleoresin turpentine biosynthesis